MNXR191623: laccase

Reaction: 2 tetramethoxy azobismethylene quinine (MNXM1106815) + 2 H2O (WATER) = 2 syringaldazine (MNXM149202) + O2 (MNXM735438)
Mass and charge balanced.
Compounds:
- tetramethoxy azobismethylene quinine (MNXM1106815; metacycM:CPD-17574), C18H18N2O6, charge 0, SMILES COC1=CC(=C/N=N/C=C2C=C(OC)C(=O)C(OC)=C2)C=C(OC)C1=O
- H2O (WATER; mnx:WATER), H2O, charge 0, SMILES [H]O[H]
- syringaldazine (MNXM149202; metacycM:CPD-17573), C18H20N2O6, charge 0, SMILES COC1=CC(/C=N/N=C/C2=CC(OC)=C(O)C(OC)=C2)=CC(OC)=C1O
- O2 (MNXM735438; chebi:15379), O2, charge 0, SMILES O=O
EC numbers: 1.10.3.-; 1.10.3.2 (laccase)

The same reaction in each source database:
- MetaCyc RXN-16312: 2 syringaldazine + dioxygen => 2 tetramethoxy azobismethylene quinine + 2 H2O
- ModelSEED rxn40560: O2 + 2 4-hydroxy-3,5-dimethoxybenzaldehyde azine = 2 H2O + 2 TMAMQ
